P2ry1: innate immunity interactions
Curated in InnateDB. Organism: Mus musculus.

P2ry1 interacts with Tal1 (physical association; P2ry1 dna). chromatin immunoprecipitation assay, hematopoietic progenitor cell, hematopoietic cell line, PMID 19346495